MPDZ: innate immunity interactions
Curated in InnateDB. Organism: Homo sapiens.

- MPDZ interacts with CEBPD (physical association; MPDZ dna). chromatin immunoprecipitation array, keratinocyte, breast, PMID 21072181